Relations of Homo sapiens NDUFS4 in Recon X, through Pathway Commons
Pathway Commons derived these pairs by rule from the database's reactions. Any PMIDs belong to those reactions, and may not test the pair.

NDUFS4 catalyses a step that follows the step catalysed by ABAT [PMID 2925663, 7721088, 8155713, 8269919, 8786138, 9417993 and 1 more]; ALDH1B1 [PMID 7180843, 10453733, 11047755, 19185523, 19185524]; ALDH2 [PMID 7180843, 10453733, 11047755, 19185523, 19185524]; ALDH3A2 [PMID 7180843, 10453733, 11047755, 19185523, 19185524]; ALDH7A1 [PMID 7180843, 10453733, 11047755, 19185523, 19185524]; ALDH9A1 [PMID 7180843, 10453733, 11047755, 19185523, 19185524]; CFAP410 [PMID 340460, 2115809, 2923620, 3338458, 7180843, 8401296 and 8 more]; COQ3 [PMID 1965190, 7180843, 7380842, 10777520, 11051212, 19185523 and 1 more]; ENTPD1 [PMID 3081514, 7180843, 19185523, 19185524]; ENTPD3 [PMID 3081514, 7180843, 19185523, 19185524]; ENTPD8 [PMID 3081514, 7180843, 19185523, 19185524]; LEFTY1 [PMID 3597357, 7180843, 9214289, 19185523, 19185524]; MARK1 [PMID 340460, 2115809, 2923620, 3338458, 7180843, 8401296 and 8 more]; PFKL [PMID 340460, 2115809, 2923620, 3338458, 7180843, 8401296 and 8 more]; PFKM [PMID 340460, 2115809, 2923620, 3338458, 7180843, 8401296 and 8 more]; PFKP [PMID 340460, 2115809, 2923620, 3338458, 7180843, 8401296 and 8 more]; PYCR1 [PMID 3597357, 7180843, 9214289, 19185523, 19185524]; PYCR2 [PMID 3597357, 7180843, 9214289, 19185523, 19185524]; PYCR3 [PMID 3597357, 7180843, 9214289, 19185523, 19185524]; VNN1 [PMID 7180843, 10453733, 11047755, 19185523, 19185524]; VNN2 [PMID 7180843, 10453733, 11047755, 19185523, 19185524]; VNN3P [PMID 7180843, 10453733, 11047755, 19185523, 19185524].
NDUFS4 catalyses a step that precedes the step catalysed by ABAT [PMID 2925663, 7721088, 8155713, 8269919, 8786138, 9417993 and 1 more]; ALDH1B1 [PMID 7180843, 10453733, 11047755, 19185523, 19185524]; ALDH2 [PMID 7180843, 10453733, 11047755, 19185523, 19185524]; ALDH3A2 [PMID 7180843, 10453733, 11047755, 19185523, 19185524]; ALDH7A1 [PMID 7180843, 10453733, 11047755, 19185523, 19185524]; ALDH9A1 [PMID 7180843, 10453733, 11047755, 19185523, 19185524]; CFAP410 [PMID 340460, 2115809, 2923620, 3338458, 7180843, 8401296 and 8 more]; ENTPD1 [PMID 3081514, 7180843, 19185523, 19185524]; ENTPD3 [PMID 3081514, 7180843, 19185523, 19185524]; ENTPD8 [PMID 3081514, 7180843, 19185523, 19185524]; LEFTY1 [PMID 3597357, 7180843, 9214289, 19185523, 19185524]; MARK1 [PMID 340460, 2115809, 2923620, 3338458, 7180843, 8401296 and 8 more]; PFKL [PMID 340460, 2115809, 2923620, 3338458, 7180843, 8401296 and 8 more]; PFKM [PMID 340460, 2115809, 2923620, 3338458, 7180843, 8401296 and 8 more]; PFKP [PMID 340460, 2115809, 2923620, 3338458, 7180843, 8401296 and 8 more]; PYCR1 [PMID 3597357, 7180843, 9214289, 19185523, 19185524]; PYCR2 [PMID 3597357, 7180843, 9214289, 19185523, 19185524]; PYCR3 [PMID 3597357, 7180843, 9214289, 19185523, 19185524]; VNN1 [PMID 7180843, 10453733, 11047755, 19185523, 19185524]; VNN2 [PMID 7180843, 10453733, 11047755, 19185523, 19185524]; VNN3P [PMID 7180843, 10453733, 11047755, 19185523, 19185524].
NDUFS4 controls consumption of 4-Aminobutanoate [PMID 2925663, 8155713, 8269919, 8786138, 9417993]; 4-ammoniobutanal [PMID 2925663, 8155713, 8269919, 8786138, 9417993]; coenzyme Q10 [PMID 7180843, 9878551, 11695836, 12231006, 12837546, 14741580 and 5 more].
NDUFS4 controls production of 4-Aminobutanoate [PMID 2925663, 8155713, 8269919, 8786138, 9417993]; 4-ammoniobutanal [PMID 2925663, 8155713, 8269919, 8786138, 9417993]; ubiquinol-10 [PMID 7180843, 19185523, 19185524].
NDUFS4 is in a complex with NDUFA1 [PMID 12611891, 14681455, 16756485, 16828051, 24344204, 30030361]; NDUFA10 [PMID 12611891, 14681455, 16756485, 16828051, 17438127, 24344204 and 1 more]; NDUFA11 [PMID 12611891, 14681455, 15317750, 16756485, 16828051, 24344204 and 1 more]; NDUFA12 [PMID 12611891, 14681455, 15317750, 16756485, 16828051, 24344204 and 1 more]; NDUFA13 [PMID 12611891, 14681455, 15317750, 16756485, 16828051, 24344204 and 1 more]; NDUFA2 [PMID 12611891, 12941961, 14681455, 15317750, 16756485, 16828051 and 2 more]; NDUFA3 [PMID 12611891, 14681455, 16756485, 16828051, 24344204, 30030361]; NDUFA4 [PMID 12611891]; NDUFA5 [PMID 12611891, 14681455, 15317750, 16756485, 16828051, 24344204 and 1 more]; NDUFA6 [PMID 12611891, 12941961, 14681455, 16756485, 16828051, 24344204 and 1 more]; NDUFA7 [PMID 12611891, 14681455, 15317750, 16756485, 16828051, 24344204 and 1 more]; NDUFA8 [PMID 12611891, 14681455, 16756485, 16828051, 24344204, 30030361]; NDUFA9 [PMID 12611891, 12941961, 14681455, 16756485, 16828051, 17438127 and 2 more]; NDUFAB1 [PMID 12611891, 14681455, 16756485, 16828051, 24344204, 30030361]; NDUFB1 [PMID 12611891, 14681455, 16756485, 16828051, 24344204, 30030361]; NDUFB10 [PMID 12611891, 14681455, 16756485, 16828051, 24344204, 30030361]; NDUFB2 [PMID 12611891, 14681455, 16756485, 16828051, 24344204, 30030361]; NDUFB3 [PMID 12611891, 14681455, 16756485, 16828051, 24344204, 30030361]; NDUFB4 [PMID 12611891, 14681455, 16756485, 16828051, 24344204, 30030361]; NDUFB5 [PMID 12611891, 14681455, 16756485, 16828051, 24344204, 30030361]; NDUFB6 [PMID 12611891, 12941961, 14681455, 16756485, 16828051, 24344204 and 1 more]; NDUFB7 [PMID 12611891, 14681455, 16756485, 16828051, 24344204, 30030361]; NDUFB8 [PMID 12611891, 14681455, 16756485, 16828051, 17438127, 24344204 and 1 more]; NDUFB9 [PMID 12611891, 14681455, 16756485, 16828051, 24344204, 30030361]; NDUFC1 [PMID 12611891, 14681455, 16756485, 16828051, 24344204, 30030361].
NDUFS4 is in a complex with NDUFC2 [PMID 12611891, 14681455, 16756485, 16828051, 24344204, 30030361]; NDUFS1 [PMID 12611891, 14681455, 15317750, 16756485, 16828051, 17438127 and 2 more]; NDUFS2 [PMID 12611891, 12941961, 14681455, 15317750, 16756485, 16828051 and 3 more]; NDUFS3 [PMID 12611891, 12941961, 14681455, 15317750, 16756485, 16828051 and 2 more]; NDUFS5 [PMID 12611891, 12941961, 14681455, 16756485, 16828051, 24344204 and 1 more]; NDUFS6 [PMID 12611891, 14681455, 15317750, 16756485, 16828051, 17438127 and 2 more]; NDUFS7 [PMID 12611891, 12941961, 14681455, 15317750, 16756485, 16828051 and 3 more]; NDUFS8 [PMID 12611891, 14681455, 15317750, 16756485, 16828051, 24344204 and 1 more]; NDUFV1 [PMID 12611891, 14681455, 15317750, 16756485, 16828051, 17438127 and 2 more]; NDUFV2 [PMID 12611891, 12941961, 14681455, 15317750, 16756485, 16828051 and 3 more]; NDUFV3 [PMID 12611891, 14681455, 15317750, 16756485, 16828051, 17438127 and 2 more]; TUSC3.